Regulon: CpxR regulon
Organism: Escherichia coli K-12 MG1655
Source: RegulonDB 14.5 (part 2 of 2)
Regulator type: transcription factor
Targets: 129 genes (76 activated, 53 repressed, 0 both)
Sequences: binding site in capitals, flanks in lower case
The regulatory protein CpxR appears to control at least 100 operons . Some of these operons are involved in cellular functions, such as "conjugative plasmid gene expression" (cpx) , the envelope stress response system, pilus assembly, secretion, motility and chemotaxis, adherence, biofilm development, multidrug resistance and efflux , and the copper-responsive regulatory system , among others. In pathogenic bacteria it controls genes involved in invasion of host cells . Sometimes, CpxR acts to modulate the action of the main activators or repressors of some promoters . CpxR is the response regulator in the two-component regulatory system comprised of CpxR and CpxA .
Encoded by: cpxR
Also called: YiiA; CpxR; CpxR response regulator
Active forms: CpxR, CpxR-phosphorylated

Regulated transcription units and genes:
- gpmM: gpmM, 2,3-bisphosphoglycerate-independent phosphoglycerate mutase
    activator when phosphorylated, site ggggcgcgacGAAAAAAAAGCGTAAAtctggcatcg at -122.5 from the first gene; weak evidence (automated inference based on similarity to consensus sequences; quantitative reverse transcription polymerase chain reaction evidence). PMID 36069452
    activator when phosphorylated, site ttcagctgtaGTAAAATTACGCAAAttttgactct at -37.0 from the first gene; weak evidence (automated inference based on similarity to consensus sequences; quantitative reverse transcription polymerase chain reaction evidence). PMID 36069452
- yibN: yibN, putative sulfurtransferase YibN
    activator when phosphorylated, site agagtcaaaaTTTGCGTAATTTTACtacagctgaa at -208.0 from the first gene; weak evidence (automated inference based on similarity to consensus sequences; quantitative reverse transcription polymerase chain reaction evidence). PMID 36069452
    activator when phosphorylated, site cgatgccagaTTTACGCTTTTTTTTCgtcgcgcccc at -122.5 from the first gene; weak evidence (automated inference based on similarity to consensus sequences; quantitative reverse transcription polymerase chain reaction evidence). PMID 36069452
- frmB: frmB, S-formylglutathione hydrolase FrmB
    repressor when phosphorylated, site tcgttactgaTTTCCCGCAGGTTTACcccgtccact at -85.5 from the first gene; unrated evidence. PMID 36069452
- gapC: gapC, glyceraldehyde-3-phosphate dehydrogenase
    activator when phosphorylated, site cctgacaggaGAAAACCATGAGTAAAgttggtatta at 0.5 from the first gene; weak evidence (automated inference based on similarity to consensus sequences; quantitative reverse transcription polymerase chain reaction evidence). PMID 36069452
- gmhA: gmhA, D-sedoheptulose 7-phosphate isomerase
    repressor when phosphorylated, site tagcaatatgTTTACAATATAATTACaacaaagctc at -149.5 from the first gene; weak evidence (automated inference based on similarity to consensus sequences; quantitative reverse transcription polymerase chain reaction evidence). PMID 36069452
- fadE: fadE, acyl-CoA dehydrogenase
    repressor when phosphorylated, site gagctttgttGTAATTATATTGTAAAcatattgcta at -90.5 from the first gene; unrated evidence. PMID 36069452
- galP: galP, galactose:H+ symporter
    repressor when phosphorylated, site tgtgatttgcTTCACATCTTTTTACgtcgtactca at -62.0 from the first gene; weak evidence (automated inference based on similarity to consensus sequences; quantitative reverse transcription polymerase chain reaction evidence). PMID 36069452
- ascF: ascF, β-glucoside specific PTS enzyme IIBC component
    repressor when phosphorylated, site gtcgtcatcaTTTTCATCCCTTTACacgcaatcaa at -250.0 from the first gene; weak evidence (automated inference based on similarity to consensus sequences; quantitative reverse transcription polymerase chain reaction evidence). PMID 36069452
- btsT: btsT, pyruvate:H+ symporter
    repressor when phosphorylated, site cactcagttaTTTACCTTACTTTACgcgcgcgtaa at -124.0 from the first gene; weak evidence (automated inference based on similarity to consensus sequences; quantitative reverse transcription polymerase chain reaction evidence). PMID 36069452
- pdeB: pdeB, cyclic di-GMP phosphodiesterase PdeB
    repressor when phosphorylated, site gaactgtcttTTTACGATATTTTTACcctcgctcgc at -199.5 from the first gene; weak evidence (automated inference based on similarity to consensus sequences; quantitative reverse transcription polymerase chain reaction evidence). PMID 36069452
- ettA: ettA, energy-dependent translational throttle protein EttA
    activator at -126.0 from the first gene; weak evidence (automated inference based on similarity to consensus sequences; quantitative reverse transcription polymerase chain reaction evidence). PMID 36069452
- cspA: cspA, cold shock protein CspA
    activator when phosphorylated, site ttttatccacTTTATTGCTGTTTACggtcctgatg at -261.0 from the first gene; weak evidence (automated inference based on similarity to consensus sequences; quantitative reverse transcription polymerase chain reaction evidence). PMID 36069452
- cbl: cbl, DNA-binding transcriptional activator Cbl
    repressor when phosphorylated, site ctgcccggagTTTACCGTGAATTTCCaacaactaaa at 1.5 from the first gene; weak evidence (automated inference based on similarity to consensus sequences; quantitative reverse transcription polymerase chain reaction evidence). PMID 36069452
- matA: matA, DNA-binding transcriptional dual regulator MatA
    repressor when phosphorylated, site acgtatcttaTTTACTTCCGGTTTACtaaggaaact at -53.5 from the first gene; weak evidence (automated inference based on similarity to consensus sequences; quantitative reverse transcription polymerase chain reaction evidence). PMID 36069452
- feaR: feaR, DNA-binding transcriptional activator FeaR
    repressor when phosphorylated, site tgtcatcactTTTCCTTATTATTTACccagtgtgat at -223.5 from the first gene; weak evidence (automated inference based on similarity to consensus sequences; quantitative reverse transcription polymerase chain reaction evidence). PMID 36069452
- exbB: exbB, Ton complex subunit ExbB
    activator when phosphorylated, site gtaaacgcaaGGAAAAGAAAGCAAAggtacggcag at -109.0 from the first gene; weak evidence (automated inference based on similarity to consensus sequences; quantitative reverse transcription polymerase chain reaction evidence). PMID 36069452
- ampH: ampH, peptidoglycan DD-carboxypeptidase/peptidoglycan DD-endopeptidase
    activator when phosphorylated, site aaagatcgtgTTTACGCGCCGTTACgtttttaaca at -107.0 from the first gene; weak evidence (automated inference based on similarity to consensus sequences; electrophoretic mobility shift assay with purified protein evidence; quantitative reverse transcription polymerase chain reaction evidence). PMID 36069452
- casA: casA, type I-E CRISPR system Cascade subunit CasA
    activator when phosphorylated, site acgccgtattTTTTCTTTGTTTTTACcgataacgga at -74.5 from the first gene; weak evidence (automated inference based on similarity to consensus sequences; quantitative reverse transcription polymerase chain reaction evidence). PMID 36069452
- shoB: shoB, toxic peptide ShoB
    repressor when phosphorylated, site tatggatcagTGTACTTATCTTTTACaagcaacttg at -295.5 from the first gene; weak evidence (automated inference based on similarity to consensus sequences; electrophoretic mobility shift assay with purified protein evidence; quantitative reverse transcription polymerase chain reaction evidence). PMID 36069452
    repressor when phosphorylated, site tattgaagatTTTGCTGTGCTTTACaccatgccac at -160.0 from the first gene; weak evidence (automated inference based on similarity to consensus sequences; electrophoretic mobility shift assay with purified protein evidence; quantitative reverse transcription polymerase chain reaction evidence). PMID 36069452
- inaA: inaA, putative lipopolysaccharide kinase InaA
    activator when phosphorylated, site tctatgcgctGCAAATGAAGGGTAAAagcggtgtca at -126.5 from the first gene; weak evidence (automated inference based on similarity to consensus sequences; quantitative reverse transcription polymerase chain reaction evidence). PMID 36069452
- yfaH: yfaH, putative uncharacterized protein YfaH
    repressor when phosphorylated, site tgacaccgctTTTACCCTTCATTTGCagcgcataga at -88.5 from the first gene; weak evidence (automated inference based on similarity to consensus sequences; quantitative reverse transcription polymerase chain reaction evidence). PMID 36069452
- qmcA: qmcA, PHB domain-containing protein QmcA
    repressor when phosphorylated, site gctgttccctTTTTCTGATTTTTACtaaaaacagt at -127.0 from the first gene; weak evidence (automated inference based on similarity to consensus sequences; quantitative reverse transcription polymerase chain reaction evidence). PMID 36069452
- fadI: fadI, 3-ketoacyl-CoA thiolase FadI
    repressor when phosphorylated, site ttggctaaatGTAAAAAAATGGTTAAgactatgatc at -58.5 from the first gene; weak evidence (automated inference based on similarity to consensus sequences; quantitative reverse transcription polymerase chain reaction evidence). PMID 36069452
    repressor when phosphorylated, site tgggtcaggtTTTACCGCTGGTTACccgccagggc at 18.0 from the first gene; weak evidence (automated inference based on similarity to consensus sequences; quantitative reverse transcription polymerase chain reaction evidence). PMID 36069452
- plsB: plsB, glycerol-3-phosphate 1-O-acyltransferase
    repressor when phosphorylated, site tggccacgaaTTTACTACAAATTACtgaatttacc at 26.0 from the first gene; weak evidence (automated inference based on similarity to consensus sequences; quantitative reverse transcription polymerase chain reaction evidence). PMID 36069452
- gstA: gstA, glutathione S-transferase GstA
    activator when phosphorylated, site cagccgtagcGTAAAATTCAGGGAAActcttttaca at -101.5 from the first gene; weak evidence (automated inference based on similarity to consensus sequences; quantitative reverse transcription polymerase chain reaction evidence). PMID 36069452
- dsbG: dsbG, protein sulfenic acid reductase and chaperone DsbG
    activator when phosphorylated, site ggttatgcctTTTACTCGACTTTTGCactgactgaa at -30.5 from the first gene; weak evidence (automated inference based on similarity to consensus sequences; quantitative reverse transcription polymerase chain reaction evidence). PMID 36069452
- fimB: fimB, Type 1 fimbriae regulatory protein FimB
    repressor when phosphorylated, site tgctgaatttTTTATGTTGATTTTACttgttacaga at -314.5 from the first gene; weak evidence (automated inference based on similarity to consensus sequences; quantitative reverse transcription polymerase chain reaction evidence). PMID 36069452
- mtn: mtn, 5'-methylthioadenosine/S-adenosylhomocysteine nucleosidase
    activator when phosphorylated, site acgcttccccGTAAGCGCATGGTAAActatgccttc at -44.5 from the first gene; weak evidence (automated inference based on similarity to consensus sequences; quantitative reverse transcription polymerase chain reaction evidence). PMID 36069452
    activator when phosphorylated, site cttatcgcgaGTAAATCTATGAAAAtcggcatcat at -1.0 from the first gene; weak evidence (automated inference based on similarity to consensus sequences; quantitative reverse transcription polymerase chain reaction evidence). PMID 36069452
- dgt: dgt, dGTP triphosphohydrolase
    activator when phosphorylated, site atgatgccgaTTTTCATAGATTTACtcgcgataag at -83.0 from the first gene; weak evidence (automated inference based on similarity to consensus sequences; quantitative reverse transcription polymerase chain reaction evidence). PMID 36069452
    activator when phosphorylated, site gaaggcatagTTTACCATGCGCTTACggggaagcgt at -39.5 from the first gene; weak evidence (automated inference based on similarity to consensus sequences; quantitative reverse transcription polymerase chain reaction evidence). PMID 36069452
- yncE: yncE, PQQ-like domain-containing protein YncE
    activator when phosphorylated, site cgccgtcatgGTAATGAAATTGTAAAtttatggaaa at -195.5 from the first gene; weak evidence (automated inference based on similarity to consensus sequences; quantitative reverse transcription polymerase chain reaction evidence). PMID 36069452
- yhdJ: yhdJ, DNA adenine methyltransferase
    repressor when phosphorylated, site ggtacgctgcGTAAAAAATTGAAAAaatacggcat at -110.0 from the first gene; weak evidence (automated inference based on similarity to consensus sequences; quantitative reverse transcription polymerase chain reaction evidence). PMID 36069452
- ygjR: ygjR, putative oxidoreductase YgjR
    activator when phosphorylated, site catgagagcgGTAAATACAAGTTAAccgccgtata at 77.0 from the first gene; weak evidence (automated inference based on similarity to consensus sequences; quantitative reverse transcription polymerase chain reaction evidence). PMID 36069452
- yacH: yacH, DUF3300 domain-containing protein YacH
    activator when phosphorylated, site gtttccctccGTAAAAACTTCGTTAAttcgcatggt at -145.5 from the first gene; weak evidence (automated inference based on similarity to consensus sequences; quantitative reverse transcription polymerase chain reaction evidence). PMID 36069452
- astC: astC, succinylornithine transaminase
    repressor when phosphorylated, site gaatggcgcaGTAATTTCCAGTAAAtttcgtcaat at -279.0 from the first gene; weak evidence (automated inference based on similarity to consensus sequences; quantitative reverse transcription polymerase chain reaction evidence). PMID 36069452
- ompC (promoter ompCp1, sigma70): ompC, outer membrane porin C
    activator when phosphorylated, site tgaaaagtgtGTAAAGAAGGGTAAAaaaaaccgaa at -351.0 from the transcription start; strong evidence (automated inference based on similarity to consensus sequences; binding of purified proteins; gene expression analysis; quantitative reverse transcription polymerase chain reaction evidence). PMID 16077119, 36069452
    activator when phosphorylated, site atgttaggtgCTTATTTCGCCATTCcgcaataatc at -134.0 from the transcription start; strong evidence (automated inference based on similarity to consensus sequences; binding of purified proteins; gene expression analysis; quantitative reverse transcription polymerase chain reaction evidence). PMID 16077119, 36069452
    activator when phosphorylated, site agttcccttgCATTTACATTTtgaaacatct at -95.0 from the transcription start; strong evidence (automated inference based on similarity to consensus sequences; binding of purified proteins; gene expression analysis; quantitative reverse transcription polymerase chain reaction evidence). PMID 16077119, 36069452
- ompF (promoter ompFp, sigma70): ompF, outer membrane porin F
    repressor when phosphorylated, site tttctgtcaaGTTATCTGTTTGTTAAgtcaagcaat at -429.5 from the transcription start; strong evidence (automated inference based on similarity to consensus sequences; binding of purified proteins; gene expression analysis). PMID 16077119, 23564175
    repressor when phosphorylated, site cgatcatcctGTTACGGAATATTACattgcaacat at -373.0 from the transcription start; strong evidence (automated inference based on similarity to consensus sequences; binding of purified proteins; gene expression analysis). PMID 16077119, 23564175
    repressor when phosphorylated, site catattttttCTTTTTGAAACCAAATctttatcttt at -68.5 from the transcription start; strong evidence (automated inference based on similarity to consensus sequences; binding of purified proteins; gene expression analysis). PMID 16077119, 23564175
    repressor when phosphorylated, site ttccttaaatTTTACTTTTGGTTACatattttttc at -93.0 from the transcription start; strong evidence (automated inference based on similarity to consensus sequences; binding of purified proteins; gene expression analysis). PMID 16077119, 23564175
- yqjA-mzrA (promoter yqjAp1, sigma70): yqjA, DedA family protein YqjA; mzrA, modulator protein MzrA
    activator when phosphorylated, site agtataaagtGTCAGCCTGTGTAAAtcctctcgcc at -47.0 from the transcription start; strong evidence (a person inferred or reviewed a computer inference of sequence function based on similarity to a consensus sequence.; binding of purified proteins). PMID 16861804
- yccA (promoter yccAp, sigma70): yccA, modulator of FtsH protease
    activator when phosphorylated, site gatcaaatgcGTAAAGATGGGTAAAacttctgggt at -53.0 from the transcription start; confirmed evidence (a person inferred or reviewed a computer inference of sequence function based on similarity to a consensus sequence.; binding of purified proteins; chip-exo evidence used in manual assertion; gene expression analysis; high-throughput rna-seq evidence; quantitative reverse transcription polymerase chain reaction evidence). PMID 16861804, 23564175, 33172971, 36069452
- ftnB (promoter ftnBp2, sigma70): ftnB, putative ferritin-like protein
    activator when phosphorylated, site tcaatgaaatGTAAAAATATATAAActtgatgatt at -61.0 from the transcription start; strong evidence (a person inferred or reviewed a computer inference of sequence function based on similarity to a consensus sequence.; binding of purified proteins; quantitative reverse transcription polymerase chain reaction evidence). PMID 16861804, 36069452
- tomB-hha (promoter tomBp, sigma70): tomB, Hha toxicity modulator TomB; hha, haemolysin expression-modulating protein Hha
    activator when phosphorylated, site cttcctaattGTAATTTTTCGTAATaatgcgatga at -50.0 from the transcription start; strong evidence (a person inferred or reviewed a computer inference of sequence function based on similarity to a consensus sequence.; binding of purified proteins). PMID 16861804
- dgcZ (promoter dgcZp, sigma70): dgcZ, diguanylate cyclase DgcZ
    activator when phosphorylated, site acttcggattTCTATGAAAATATTGACgtaattttgc at -41.0 from the transcription start; strong evidence (a person inferred or reviewed a computer inference of sequence function based on similarity to a consensus sequence.; binding of purified proteins; gene expression analysis). PMID 16861804, 23564175
- yebE (promoter yebEp, sigma70): yebE, DUF533 domain-containing inner membrane protein YebE
    activator when phosphorylated, site ttgcgcatctTTTGTCTCGATATACattttctgac at -44.0 from the transcription start; strong evidence (a person inferred or reviewed a computer inference of sequence function based on similarity to a consensus sequence.; binding of purified proteins; gene expression analysis). PMID 16861804, 23564175
- efeU (promoter efeUp, sigma70): efeU, inactive ferrous iron permease EfeU
    repressor when phosphorylated, site ccaacatcatTTTATAAACATTCCgcttgtgttt at -54.5 from the transcription start; strong evidence (a person inferred or reviewed a computer inference of sequence function based on similarity to a consensus sequence.; binding of purified proteins; gene expression analysis; quantitative reverse transcription polymerase chain reaction evidence). PMID 16861804, 23564175, 36069452
- ldtC (promoter ldtCp, sigma70): ldtC, L,D-transpeptidase LdtC
    activator when phosphorylated, site atctgcaacaTTTACAAATTCTTTGCacttccctgc at -53.5 from the transcription start; strong evidence (a person inferred or reviewed a computer inference of sequence function based on similarity to a consensus sequence.; binding of purified proteins). PMID 16861804
- aroG (promoter aroGp, sigma70): aroG, 3-deoxy-7-phosphoheptulonate synthase, Phe-sensitive
    activator when phosphorylated, site cgttcatagtGTAAAACCCCGTTTAcacattctga at -38.0 from the transcription start; strong evidence (a person inferred or reviewed a computer inference of sequence function based on similarity to a consensus sequence.; binding of purified proteins). PMID 16861804
- degP (promoter degPp, sigma24): degP, periplasmic serine endoprotease DegP
    activator when phosphorylated, site gtaaagacgaACAATAAATTTTTACcttttgcaga at -63.0 from the transcription start; strong evidence (a person inferred or reviewed a computer inference of sequence function based on similarity to a consensus sequence.; binding of purified proteins; quantitative reverse transcription polymerase chain reaction evidence; gene expression analysis). PMID 36069452, 7883164, 9159398
    activator when phosphorylated, site gaggctgtcaGTAAATTACCGTCAGattctcctga at -223.0 from the transcription start; strong evidence (binding of purified proteins; quantitative reverse transcription polymerase chain reaction evidence; gene expression analysis). PMID 36069452, 7883164, 9159398
    activator when phosphorylated, site ccaggcttttGTAAAGACGAACAATAAAtttttacctt at -71.5 from the transcription start; strong evidence (a person inferred or reviewed a computer inference of sequence function based on similarity to a consensus sequence.; binding of purified proteins; automated inference based on similarity to consensus sequences; quantitative reverse transcription polymerase chain reaction evidence; gene expression analysis). PMID 16861804, 36069452, 7883164, 9159398
- rseD-rpoE-rseABC (promoter rseDp4): rseD, rpoE leader peptide; rpoE, RNA polymerase sigma factor RpoE; rseA, anti-sigma-E factor RseA; rseB, anti-sigma factor stabilizing protein RseB; rseC, regulatory protein RseC
    repressor when phosphorylated, site aaacagatgcGTTACGGAACTTTACaaaaacgaga at 67.0 from the transcription start; weak evidence (automated inference based on similarity to consensus sequences; gene expression analysis). PMID 11953442
- ppiA (promoter ppiAp1, sigma70): ppiA, peptidyl-prolyl cis-trans isomerase A
    activator when phosphorylated, site tttcagatacGTAAAATTAGGTAAAgggatggcct at -47.0 from the transcription start; confirmed evidence (a person inferred or reviewed a computer inference of sequence function based on similarity to a consensus sequence.; binding of purified proteins; chip-exo evidence used in manual assertion; high-throughput rna-seq evidence; gene expression analysis). PMID 12366850, 16861804, 33172971, 9159398
- rpoH (promoter rpoHp1, sigma70): rpoH, RNA polymerase sigma factor RpoH
    activator when phosphorylated; weak evidence (gene expression analysis). PMID 16952953
- ung (promoter ungp): ung, uracil-DNA glycosylase
    repressor when phosphorylated, site attttaccaaTTTACATTTTTTTGCactcgtttaa at -81.0 from the transcription start; strong evidence (binding of cellular extracts; binding of purified proteins). PMID 15576781
- ppiD (promoter ppiDp2, sigma70): ppiD, periplasmic folding chaperone
    activator when phosphorylated, site ccgcagaccgGTAAAGAGATCACCAtcgctgctgc at -165.0 from the transcription start; strong evidence (a person inferred or reviewed a computer inference of sequence function based on similarity to a consensus sequence.; site mutation). PMID 9670013
    activator when phosphorylated, site ttccgtgcagGTAAAGCACTGAAAGacgcggtaaa at -117.0 from the transcription start; strong evidence (a person inferred or reviewed a computer inference of sequence function based on similarity to a consensus sequence.; site mutation). PMID 9670013
    activator when phosphorylated, site gaaagacgcgGTAAACTAAGCGTTGTccccagtggg at -96.5 from the transcription start; strong evidence (a person inferred or reviewed a computer inference of sequence function based on similarity to a consensus sequence.; site mutation). PMID 9670013
- hlpA-lpxD-fabZ-lpxA (promoter hlpAp, sigma24): skp, periplasmic chaperone Skp; lpxD, UDP-3-O-(3-hydroxymyristoyl)glucosamine N-acyltransferase; fabZ, 3-hydroxy-acyl-[acyl-carrier-protein] dehydratase; lpxA, acyl-[acyl-carrier-protein]—UDP-N-acetylglucosamine O-acyltransferase
    activator when phosphorylated, site tttaacatcgGTAAAACCTGGTAAGtgttctccac at -101.0 from the transcription start; weak evidence (a person inferred or reviewed a computer inference of sequence function based on similarity to a consensus sequence.; gene expression analysis). PMID 11274153
- bamE (promoter bamEp, sigma24): bamE, outer membrane protein assembly factor BamE
    repressor when phosphorylated, site agagtaaacaGCAAAACGCCGTAAGaccggaaagc at 11.0 from the transcription start; weak evidence (inferred by computational analysis). PMID 11953442
- psd-mscM (promoter psdp, sigma24): psd, phosphatidylserine decarboxylase proenzyme; mscM, miniconductance mechanosensitive channel MscM
    repressor when phosphorylated, site catggcgcagGTAAAAACGCGTAAAaacttttctg at 151.0 from the transcription start; weak evidence (inferred by computational analysis; quantitative reverse transcription polymerase chain reaction evidence). PMID 11953442, 36069452
- bacA (promoter bacAp, sigma24): bacA, undecaprenyl pyrophosphate phosphatase
    activator when phosphorylated, site tgggataaccGTAAAGCGGCGAAAAgtgatgatgt at -292.0 from the transcription start; weak evidence (inferred by computational analysis). PMID 11953442
- motRAB-cheAW (promoter motRp, sigma28): motR, small RNA MotR; motA, motility protein A; motB, motility protein B; cheA, chemotaxis protein CheA(S)|chemotaxis protein CheA; cheW, chemotaxis protein CheW
    repressor when phosphorylated, site atcccgggcaGTAAAAAGACGTAAActttcccaga at -37.0 from the transcription start; strong evidence (binding of purified proteins; gene expression analysis; reverse transcription polymerase chain reaction evidence). PMID 10542180, 11953442, 36069452
- cpxPQ (promoter cpxPp, sigma70): cpxP, periplasmic protein CpxP; cpxQ, small regulatory RNA CpxQ
    activator when phosphorylated, site aatccatgacTTTACGTTGTTTTACaccccctgac at -52.0 from the transcription start; confirmed evidence (a person inferred or reviewed a computer inference of sequence function based on similarity to a consensus sequence.; binding of purified proteins; chip-exo evidence used in manual assertion; gene expression analysis; high-throughput rna-seq evidence; quantitative reverse transcription polymerase chain reaction evidence). PMID 10542180, 16861804, 23564175, 33172971, 35154019, 36069452, 9159398
    activator when phosphorylated, site tttacaccccCTGACGCATGTTTGCagcctgaatc at -32.0 from the transcription start; strong evidence (a person inferred or reviewed a computer inference of sequence function based on similarity to a consensus sequence.; chip-exo evidence used in manual assertion; gene expression analysis; high-throughput rna-seq evidence; quantitative reverse transcription polymerase chain reaction evidence). PMID 10542180, 23564175, 33172971, 35154019, 36069452
    activator when phosphorylated, site agcctgaatcGTAAACTCTCTATCGTTGAatcgcgacag at -5.0 from the transcription start; confirmed evidence (a person inferred or reviewed a computer inference of sequence function based on similarity to a consensus sequence.; binding of purified proteins; chip-exo evidence used in manual assertion; gene expression analysis; high-throughput rna-seq evidence; quantitative reverse transcription polymerase chain reaction evidence). PMID 10542180, 16861804, 23564175, 33172971, 35154019, 36069452
- srkA-dsbA (promoter srkAp, sigma70): srkA, stress response kinase A; dsbA, thiol:disulfide oxidoreductase DsbA
    activator when phosphorylated, site taattaaagaGTAAAAGCTTGTAAGcggcgccacc at -49.0 from the transcription start; strong evidence (a person inferred or reviewed a computer inference of sequence function based on similarity to a consensus sequence.; binding of purified proteins; quantitative reverse transcription polymerase chain reaction evidence; gene expression analysis). PMID 16861804, 36069452, 9159398, 9159399
- spy (promoter spyp, sigma70): spy, ATP-independent periplasmic chaperone
    activator when phosphorylated, site gttttttacaCTTTCATTGTTTTACcgttgctctg at -50.0 from the transcription start; strong evidence (a person inferred or reviewed a computer inference of sequence function based on similarity to a consensus sequence.; binding of purified proteins; gene expression analysis). PMID 10972835, 12354228, 16861804, 23564175
- cpxRA (promoter cpxRp, sigma70): cpxR, DNA-binding transcriptional dual regulator CpxR; cpxA, sensor histidine kinase CpxA
    activator when phosphorylated, site gattcaggctGCAAACATGCGTCAGggggtgtaaa at -67.0 from the transcription start; strong evidence (a person inferred or reviewed a computer inference of sequence function based on similarity to a consensus sequence.; chip-exo evidence used in manual assertion; gene expression analysis). PMID 10542180, 23564175, 33172971
    activator when phosphorylated, site gtcagggggtGTAAAACAACGTAAAgtcatggatt at -47.0 from the transcription start; confirmed evidence (a person inferred or reviewed a computer inference of sequence function based on similarity to a consensus sequence.; binding of purified proteins; chip-exo evidence used in manual assertion; gene expression analysis). PMID 10542180, 23564175, 16861804, 33172971, 9159398
- tsr (promoter tsrp1, sigma70): tsr, methyl-accepting chemotaxis protein Tsr
    repressor when phosphorylated, site ttacgcgcgcGTAAAGTAAGGTAAAtaactgagtg at -9.0 from the transcription start; strong evidence (binding of purified proteins). PMID 10542180
